Organism: Homo sapiens
Source: OmniPath curated transcription factor targets

Targets, with the resources that list them (1):
- INO80B (INO80 complex subunit B): KEGG

Transcription factor: TAS2R38 (taste 2 receptor member 38)
